Reaction: acetate (MNXM26) + 13-sophorosyloxydocosanoic acid (MNXM8020) = 13-[O(2')-beta-D-glucopyranosyl-beta-D-glucopyranosyloxy]docosanoate O(6'')-acetate (MNXM6639) + H2O (WATER)
Mass and charge balanced.
Compounds:
- acetate (MNXM26; chebi:30089), C2H3O2, charge -1, SMILES CC(=O)[O-]
- 13-sophorosyloxydocosanoic acid (MNXM8020; chebi:26723), C34H64O13, charge 0, SMILES CCCCCCCCCC(CCCCCCCCCCCC(=O)O)O[C@@H]1O[C@H](CO)[C@@H](O)[C@H](O)[C@H]1O[C@@H]1O[C@H](CO)[C@@H](O)[C@H](O)[C@H]1O
- 13-[O(2')-beta-D-glucopyranosyl-beta-D-glucopyranosyloxy]docosanoate O(6'')-acetate (MNXM6639; metacycM:DIGLUCOACETYL-DOCOSANOATE), C36H65O14, charge -1, SMILES CCCCCCCCCC(CCCCCCCCCCCC(=O)[O-])O[C@@H]1O[C@H](CO)[C@@H](O)[C@H](O)[C@H]1O[C@@H]1O[C@H](COC(C)=O)[C@@H](O)[C@H](O)[C@H]1O
- H2O (WATER; mnx:WATER), H2O, charge 0, SMILES [H]O[H]

The same reaction in each source database:
- MetaCyc: 13-[O(2')-beta-D-glucopyranosyl-beta-D-glucopyranosyloxy]docosanoate O(6'')-acetate + H2O => H+ + sophorosyloxydocosanoate + acetate
- ModelSEED: H2O + 13-[O(2')-beta-D-glucopyranosyl-beta-D-glucopyranosyloxy]docosanoate O(6'')-acetate = Acetate + H+ + 13-Sophorosyloxydocosanoic acid

Names: 13-[O(2')-beta-D-glucopyranosyl-beta-D-glucopyranosyloxy]docosanoate O(6'')-acetate-esterase; DIGLUCOACETYL-DOCOSANOATE-HYDROLYSIS-RXN.c; acetylesterase
EC numbers: 3.1.1.6 (acetylesterase)
Source identifiers: MetaCyc DIGLUCOACETYL-DOCOSANOATE-HYDROLYSIS-RXN, ModelSEED rxn19483
MetaNetX MNXR115838
